MNXR158951: reaction in the MetaNetX namespace

Reaction: Isobutanol (MNXM1093220) + NAD(+) (MNXM8) = NADH (MNXM10) + 2-methylbutanal (MNXM2604)
Not balanced or not checked.
Compounds:
- Isobutanol (MNXM1093220; biggM:ibtol)
- NAD(+) (MNXM8; chebi:57540), C21H26N7O14P2, charge -1, SMILES NC(=O)C1=CC=C[N+]([C@@H]2O[C@H](COP(=O)([O-])OP(=O)([O-])OC[C@H]3O[C@@H](N4C=NC5=C4N=CN=C5N)[C@H](O)[C@@H]3O)[C@@H](O)[C@H]2O)=C1
- NADH (MNXM10; chebi:57945), C21H27N7O14P2, charge -2, SMILES NC(=O)C1=CN([C@@H]2O[C@H](COP(=O)([O-])OP(=O)([O-])OC[C@H]3O[C@@H](N4C=NC5=C4N=CN=C5N)[C@H](O)[C@@H]3O)[C@@H](O)[C@H]2O)C=CC1
- 2-methylbutanal (MNXM2604; chebi:16182), C5H10O, charge 0, SMILES CCC(C)C=O

The same reaction in each source database:
- BiGG IBHH: H+ + Nicotinamide adenine dinucleotide + Isobutanol = Nicotinamide adenine dinucleotide - reduced + 2 methylbutyraldehyde C5H10O
